Target: SHC2
Organism: Homo sapiens
Identifier: P98077
Protein name: SHC-transforming protein 2

Regulation collected from pathway and interaction resources:
- EGFR (Epidermal growth factor receptor) activates SHC2 [DOMINO, HINT, KEGG, PhosphoPoint, SIGNOR, SPIKE, SignaLink3, Wang; PMID 16273093, 22973453, 11350724, 23331499, 8760305]
- KDR (Vascular endothelial growth factor receptor 2) activates SHC2 [HINT, HPRD, KEGG, Lit-BM-17, PhosphoPoint, SignaLink3, Wang; PMID 10749680, 12214271, 9790910, 23331499]
- ERBB2 (Receptor tyrosine-protein kinase erbB-2) activates SHC2 [DOMINO, HINT, KEGG, PhosphoPoint, SPIKE, Wang; PMID 16273093, 22973453]
- FLT1 (Vascular endothelial growth factor receptor 1) activates SHC2 [HINT, Lit-BM-17, PhosphoPoint, Wang; PMID 10749680, 9790910]
- NTRK1 (High affinity nerve growth factor receptor) activates SHC2 [HPRD, KEGG, Wang; PMID 12006576, 9507002]
- NTRK2 (BDNF/NT-3 growth factors receptor) activates SHC2 [HPRD, KEGG, Wang; PMID 12006576, 9507002]
- GRB2 (Growth factor receptor-bound protein 2) activates SHC2 [HPRD, KEGG, Wang; PMID 12006576]
- NTRK3 (NT-3 growth factor receptor) activates SHC2 [HPRD, KEGG, Wang; PMID 12006576]
- Signalling regulators without a cited paper, each activates SHC2: ABL1, FGFR1, FGFR3, FGR, FYN, IGF1R, INSR, JAK2, KIT, MET, PDGFRA, PTK2, SYK, ZAP70 [KEGG, Wang]; AXL, CSF1R, FLG, IL6R, NCOA1, NCOA2, SLK, SRC, SULT2A1, SYNM [KEGG]; B2M, BDNF, BLNK, CD247, CD3D, CD3E, CD3G, CD4, CD8A, CD8B, CSK, DLG4, EPOR, FCER1A, FCER1G, FLT4, HCK, HLA-A, HLA-DRA, HLA-DRB1, KITLG, LCK, LYN, MS4A2, NGF, NGFR, NTF3, NTF4, PDGFA, PDGFB, PDGFC, PDGFD, RPS6KB1, TGFB1, TGFB2, TGFB3, TGFBR1, TGFBR2, VEGFA [Wang]
- Signalling regulators without a cited paper, each inhibits SHC2: PTPN11, RHOA [Wang]

Intercellular roles and location: intracellular
NetPath pathways: Brain-derived neurotrophic factor (BDNF); Interleukin-5 (IL-5)
SignaLink pathways: Receptor tyrosine kinase